MNXR188125: Glutaryl-CoA synthetase

Reaction: glutarate + ATP + CoA = glutaryl-CoA + ADP + phosphate
Mass and charge balanced.
EC numbers: 6.2.1.6 (glutarate--CoA ligase)

The same reaction in each source database:
- BiGG GLCOAS (Glutaryl-CoA synthetase): ADP C10H12N5O10P2 + Phosphate + Glutaryl-CoA mitochondria = ATP C10H12N5O13P3 + Coenzyme A + Glutarate
- KEGG R02402 (glutarate:CoA ligase (ADP-forming)): ATP + Glutarate + CoA <=> ADP + Orthophosphate + Glutaryl-CoA
- MetaCyc GLUTARATE--COA-LIGASE-RXN: coenzyme A + glutarate + ATP => glutaryl-CoA + phosphate + ADP
- Rhea 14169: glutarate + ATP + CoA = glutaryl-CoA + ADP + phosphate
- ModelSEED rxn01730 (Glutarate:CoA ligase (ADP-forming); R02402; glutarate-CoA ligase; glutarate:CoA ligase (ADP-forming); glutaryl coenzyme A synthetase; glutaryl-CoA synthetase): ATP + CoA + Glutarate = ADP + Phosphate + Glutaryl-CoA
- VMH GLCOAS: ATP + Coenzyme A + Glutarate => ADP + hydrogenphosphate + glutaryl-CoA(5-)
